(Araf)1 (Galf)12 (GlcNAc)1 (LRha)1 (PP-C50)1
KEGG glycan G13124

## Properties
  Mass: 2427.2 (PP-C50)
  Composition: (Araf)1 (Galf)12 (GlcNAc)1 (LRha)1 (PP-C50)1

## Pathways
  Arabinogalactan biosynthesis - Mycobacterium (map00572)
  Metabolic pathways (map01100)

## Comment
  The galactan component is a liner chain of approximately 30 Galf residues, so the number "7" represents maximum size of Galf units.
